Curated chemical-gene interactions, Comparative Toxicogenomics Database
Organism: Dreissena polymorpha

The compound results in decreased expression of mRNA:
- AHR (PMID 20363538)

Compound: Metoprolol (MeSH D008790)
